# ohrR regulon

Organism: Bacillus subtilis 168
Source: SubtiWiki

transcription repressor (MarR family)

Repressed targets (1):
- ohrA (BSU_13140), peroxiredoxin

Regulator gene: transcriptional regulator sensing organic peroxides
Locus: BSU_13150
